Organism: Homo sapiens
Type: enzyme
Location: Cell membrane; Multi-pass membrane protein
General function: Involved in G-protein coupled receptor protein signaling pathway
Specific function: This is one of the several different receptors for 5- hydroxytryptamine (serotonin), a biogenic hormone that functions as a neurotransmitter, a hormone, and a mitogen. The activity of this receptor is mediated by G proteins that inhibit adenylate cyclase activity
Domains: 7tm_1 (PF00001)

## Associated metabolites
Sumatriptan; Serotonin; N-Desmethyleletriptan (PMID 10193663, 11834243, 15185063); Zolmitriptan (PMID 11752352, 15096229, 15320857, 12434581, 11834243, 9718276); Naratriptan (PMID 11752352, 14725972, 11152011, 12463278, 15320857, 14614913, 12434581); Rizatriptan (PMID 11752352, 15320857, 12434581, 9718276, 14614913)

## Gene Ontology
Component: integral to membrane; intrinsic to membrane; membrane part; cell part
Process: g-protein coupled receptor protein signaling pathway; cell surface receptor linked signaling pathway; signaling pathway; signaling

## References
PMID 15489334, PMID 8384716, PMID 8380639

Protein: 5-hydroxytryptamine receptor 1F (gene HTR1F, UniProt P30939, HMDBP02464, locus 3p12); also called 5-HT-1F, 5-HT1F, Serotonin receptor 1F